# Transferred to 1.8.4.13 and 1.8.4.14
EC 1.8.4.5
Class: Oxidoreductases > Acting on a sulfur group of donors > With a disulfide as acceptor

## Comment
- Transferred entry: methionine-S-oxide reductase. Now EC 1.8.4.13, L-methionine (S)-S-oxide reductase and EC 1.8.4.14, L-methionine (R)-S-oxide reductase

## History
- EC 1.8.4.5 created 1984, deleted 2006
